Secondary Metabolite Biosynthesis (part 2 of 2)

ModelSEED biochemistry holds 4437 reactions in this class.

Narrower classes: (3E)-4,8-dimethylnona-1,3,7-triene biosynthesis; (S)-reticuline biosynthesis; 3-hydroxy-4-methyl-anthranilate biosynthesis; Abscisic Acid Biosynthesis; Alkaloid Biosynthesis; Anthocyanin Biosynthesis; Antibiotic Biosynthesis; Apocarotenoid Biosynthesis; Aurachin Biosynthesis; Aurone Biosynthesis; Autoinducer Biosynthesis; Bergamotene Biosynthesis; Betalaine Alkaloid Biosynthesis; C30 Carotenoid Biosynthesis; C40 Carotenoid Biosynthesis; C50 Carotenoid Biosynthesis; Caffeine Biosynthesis; Camphor Biosynthesis; Carotenoid Biosynthesis; Chalcone Biosynthesis; Cinnamate Biosynthesis; Coumarin Biosynthesis; Coumarin Phytoalexin Biosynthesis; Cyanogenic Glucoside Biosynthesis; Cyclitol Biosynthesis; Cyclopeptide Biosynthesis; Diterpenoid Biosynthesis; Divinyl Ether Biosynthesis; Ellagitannin Biosynthesis; Ergothioneine Biosynthesis; Fatty Acid Derivative Biosynthesis; Flavanone Biosynthesis; Flavone Biosynthesis; Flavonoid Biosynthesis; Flavonoid Phytoalexin Biosynthesis; Flavonol Biosynthesis; Gallotannin Biosynthesis; Geranylgeranyl Diphosphate Biosynthesis; Gibberellin and Gibberellin Precursor Biosynthesis; Glucosinolate Biosynthesis; Hemiterpene Biosynthesis; Hydrolyzable Tannin Biosynthesis; Indole Alkaloid Biosynthesis; Indole Phytoalexin Biosynthesis; Insecticide Biosynthesis; Isoflavonoid Biosynthesis; Isoflavonoid Phytoalexin Biosynthesis; Isopentenyl Diphosphate Biosynthesis; Isoquinoline and Benzylisoquinoline Alkaloid Biosynthesis; Isorenieratene Biosynthesis; juvenile hormone III biosynthesis; Kanosamine Biosynthesis; Leucoanthocyanidin (flavan-3,4-diols) Biosynthesis; Lignan Biosynthesis; Lignin Biosynthesis; Linalool Biosynthesis; Lipopeptide Biosynthesis; Lycopene Biosynthesis; Macrolide Antibiotic Biosynthesis; Methylerythritol Phosphate Pathways; Mevalonate Pathways; Monoterpenoid Biosynthesis; Nitrogen-Containing Glucoside Biosynthesis; Nitrogen-Containing Secondary Compound Biosynthesis; Non protein Amino Acid Biosynthesis; Norlignan Biosynthesis; Paromamine Biosynthesis; Phenylpropanoid Derivative Biosynthesis; Phytate Biosynthesis; Phytoalexin Biosynthesis; Phytyl Diphosphate Biosynthesis; Pinitol Biosynthesis; Polyketide Biosynthesis; Polyterpenoid Biosynthesis; Prenylflavonoid Biosynthesis; Proanthocyanidin Biosynthesis; Purine Alkaloid Biosynthesis; Pyrrolidine, Piperidine and Pyridine Alkaloid Biosynthesis; Pyrrolizidine Alkaloid Biosynthesis; Quinoline Alkaloid Biosynthesis; Quinolizidine Alkaloid Biosynthesis; Quinone Secondary Metabolite Biosynthesis; Resin Acid Biosynthesis; Rosmarinate Biosynthesis; Rotenoid Biosynthesis; Sesquiterpene Lactone Biosynthesis; Sesquiterpenoid Biosynthesis; Sesterterpenoid Biosynthesis; Siderophore Biosynthesis; Sorbitol Biosynthesis; Stilbene Biosynthesis; Stilbene Phytoalexin Biosynthesis; Sugar Alcohol Biosynthesis; Sugar Derivative Biosynthesis; Sulfur-Containing Secondary Compound Biosynthesis; Taurine Biosynthesis; Terpenoid Alkaloid Biosynthesis; Terpenoid Biosynthesis; Terpenoid Phytoalexin Biosynthesis; Terpenophenolic Biosynthesis; Tetraterpenoid Biosynthesis; Triterpenoid Biosynthesis; Tropane Alkaloid Biosynthesis; Vanillin Biosynthesis; Xanthone Biosynthesis; Yatein Biosynthesis

- hinokinin biosynthesis (2 reactions)
- hinokiresinol biosynthesis (4 reactions)
- hispidol and hispidol 4'-O-β-D-glucoside biosynthesis (14 reactions)
- holomycin biosynthesis (12 reactions)
- homofuraneol biosynthesis (3 reactions)
- hopanoid biosynthesis (bacteria) (14 reactions)
- hordatine biosynthesis (2 reactions)
- hydroxycinnamate sugar acid ester biosynthesis (3 reactions)
- hydroxycinnamic acid serotonin amides biosynthesis (9 reactions)
- hydroxycinnamic acid tyramine amides biosynthesis (5 reactions)
- hydroxylated mugineic acid phytosiderophore biosynthesis (3 reactions)
- hyoscyamine and scopolamine biosynthesis (9 reactions)
- hyperforin and adhyperforin biosynthesis (8 reactions)
- hypericin biosynthesis (5 reactions)
- hyperxanthone E biosynthesis (7 reactions)
- hypoglycin biosynthesis (17 reactions)
- indican biosynthesis (5 reactions)
- indigo biosynthesis (4 reactions)
- indolmycin biosynthesis (11 reactions)
- inositol diphosphates biosynthesis (9 reactions)
- ipsdienol biosynthesis (4 reactions)
- isoflavonoid biosynthesis I (6 reactions)
- isoflavonoid biosynthesis II (15 reactions)
- isopenicillin N biosynthesis (2 reactions)
- isopimaric acid biosynthesis (8 reactions)
- isoprene biosynthesis I (16 reactions)
- isoprene biosynthesis II (engineered) (9 reactions)
- isorenieratene biosynthesis I (actinobacteria) (4 reactions)
- isorenieratene biosynthesis II (Chlorobiaceae) (2 reactions)
- isovitexin glycosides biosynthesis (12 reactions)
- jadomycin biosynthesis (14 reactions)
- jasmonic acid biosynthesis (19 reactions)
- juglone biosynthesis (4 reactions)
- justicidin B biosynthesis (11 reactions)
- juvenile hormone III biosynthesis I (7 reactions)
- juvenile hormone III biosynthesis II (6 reactions)
- K-252 biosynthesis (10 reactions)
- kaempferide triglycoside biosynthesis (5 reactions)
- kaempferol diglycoside biosynthesis (pollen-specific) (3 reactions)
- kaempferol gentiobioside biosynthesis (4 reactions)
- kaempferol glycoside biosynthesis (Arabidopsis) (20 reactions)
- kaempferol triglucoside biosynthesis (8 reactions)
- kanamycin biosynthesis (20 reactions)
- kanosamine biosynthesis I (5 reactions)
- kanosamine biosynthesis II (3 reactions)
- kauralexin biosynthesis (11 reactions)
- kievitone biosynthesis (4 reactions)
- L-lysine degradation I (1 reactions)
- L-nicotianamine biosynthesis (1 reactions)
- L-pipecolate biosynthesis (4 reactions)
- L-tryptophan degradation VI (via tryptamine) (3 reactions)
- L-tyrosine biosynthesis I (3 reactions)
- labdane-type diterpenes biosynthesis (5 reactions)
- lacinilene C biosynthesis (3 reactions)
- lactucaxanthin biosynthesis (3 reactions)
- lampranthin biosynthesis (2 reactions)
- lathyrine biosynthesis (3 reactions)
- lauryl-hydroxychlorobactene glucoside biosynthesis (3 reactions)
- lawsone biosynthesis (1 reactions)
- leucodelphinidin biosynthesis (7 reactions)
- leucopelargonidin and leucocyanidin biosynthesis (5 reactions)
- levopimaric acid biosynthesis (9 reactions)
- linalool biosynthesis I (3 reactions)
- linamarin biosynthesis (12 reactions)
- lincomycin biosynthesis (9 reactions)
- linear furanocoumarin biosynthesis (7 reactions)
- lolitrem B biosynthesis (15 reactions)
- lotaustralin biosynthesis (13 reactions)
- lupanine biosynthesis (5 reactions)
- lupeol biosynthesis (1 reactions)
- lupulone and humulone biosynthesis (7 reactions)
- lutein biosynthesis (4 reactions)
- luteolin biosynthesis (10 reactions)
- luteolin glycosides biosynthesis (4 reactions)
- luteolin triglucuronide biosynthesis (3 reactions)
- luteolinidin 5-O-glucoside biosynthesis (3 reactions)
- lycopadiene biosynthesis (7 reactions)
- lyngbyatoxin biosynthesis (5 reactions)
- maackiain conjugates interconversion (7 reactions)
- magnoflorine biosynthesis (3 reactions)
- mangrove triterpenoid biosynthesis (6 reactions)
- mannitol biosynthesis (1 reactions)
- mannojirimycin biosynthesis (4 reactions)
- marneral biosynthesis (2 reactions)
- matairesinol biosynthesis (11 reactions)
- maysin biosynthesis (4 reactions)
- medicarpin conjugates interconversion (7 reactions)
- megalomicin A biosynthesis (3 reactions)
- meleagrin biosynthesis (6 reactions)
- menthol biosynthesis (19 reactions)
- methiin metabolism (7 reactions)
- methyl phomopsenoate biosynthesis (4 reactions)
- methylbutenol biosynthesis (1 reactions)
- methylerythritol phosphate pathway I (15 reactions)
- methylerythritol phosphate pathway II (15 reactions)
- methylquercetin biosynthesis (2 reactions)
- methylthiolincosamide biosynthesis (8 reactions)
- methymycin, neomethymycin and novamethymycin biosynthesis (7 reactions)
- mevalonate pathway I (8 reactions)
- mevalonate pathway II (archaea) (9 reactions)
- mevalonate pathway III (archaea) (9 reactions)
- mimosine biosynthesis (1 reactions)
- mithramycin biosynthesis (19 reactions)
- momilactone A biosynthesis (12 reactions)
- monolignol glucosides biosynthesis (8 reactions)
- monoterpene biosynthesis (10 reactions)
- morphine biosynthesis (21 reactions)
- mupirocin biosynthesis (27 reactions)
- mycinamicin biosynthesis (9 reactions)
- mycocyclosin biosynthesis (2 reactions)
- myo-inositol biosynthesis (3 reactions)
- myricetin gentiobioside biosynthesis (2 reactions)
- myxol-2' fucoside biosynthesis (10 reactions)
- N-glucosylnicotinate metabolism (2 reactions)
- N-methyl-Δ1-pyrrolinium cation biosynthesis (3 reactions)
- N-methylanthraniloyl-β-D-glucopyranose biosynthesis (2 reactions)
- narbomycin, pikromycin and novapikromycin biosynthesis (6 reactions)
- naringenin biosynthesis (engineered) (6 reactions)
- naringenin C-glucosylation (9 reactions)
- naringenin glycoside biosynthesis (4 reactions)
- neoabietic acid biosynthesis (7 reactions)
- neomycin biosynthesis (5 reactions)
- neopentalenoketolactone and pentalenate biosynthesis (15 reactions)
- neoxaline biosynthesis (2 reactions)
- neoxanthin biosynthesis (2 reactions)
- neurosporaxanthin biosynthesis (7 reactions)
- neurosporene biosynthesis (5 reactions)
- nevadensin biosynthesis (5 reactions)
- nicotine biosynthesis (10 reactions)
- nivalenol biosynthesis (7 reactions)
- nocardicin A biosynthesis (6 reactions)
- noscapine biosynthesis (13 reactions)
- nostoxanthin biosynthesis (2 reactions)
- notoamide C and D biosynthesis (3 reactions)
- novobiocin biosynthesis (17 reactions)
- nystatin biosynthesis (4 reactions)
- okenone biosynthesis (5 reactions)
- oleandomycin biosynthesis (7 reactions)
- oleanolate biosynthesis (4 reactions)
- oleoresin monoterpene volatiles biosynthesis (8 reactions)
- oleoresin sesquiterpene volatiles biosynthesis (7 reactions)
- olivetol biosynthesis (5 reactions)
- ophiobolin F biosynthesis (3 reactions)
- oryzalexin A, B, and C biosynthesis (4 reactions)
- oryzalexin D and E biosynthesis (5 reactions)
- oryzalide A biosynthesis (3 reactions)
- oxalate biosynthesis (1 reactions)
- paerucumarin biosynthesis (4 reactions)
- palmatine biosynthesis (4 reactions)
- palustric acid biosynthesis (7 reactions)
- papaverine biosynthesis (10 reactions)
- paromamine biosynthesis I (8 reactions)
- paromamine biosynthesis II (6 reactions)
- paromomycin biosynthesis (6 reactions)
- paspaline biosynthesis (6 reactions)
- patchoulol biosynthesis (5 reactions)
- patulin biosynthesis (15 reactions)
- paxilline and diprenylpaxilline biosynthesis (4 reactions)
- pelargonidin conjugates biosynthesis (8 reactions)
- pelargonidin diglucoside biosynthesis (acyl-glucose dependent) (3 reactions)
- penicillin G and penicillin V biosynthesis (5 reactions)
- penicillin K biosynthesis (1 reactions)
- pentacyclic triterpene biosynthesis (10 reactions)
- pentagalloylglucose biosynthesis (11 reactions)
- pentaketide chromone biosynthesis (1 reactions)
- pentalenolactone biosynthesis (14 reactions)
- peramine biosynthesis (1 reactions)
- perillyl aldehyde biosynthesis (4 reactions)
- petrobactin biosynthesis (14 reactions)
- phaseollin biosynthesis (2 reactions)
- phenazine-1-carboxylate biosynthesis (19 reactions)
- phenylethanol biosynthesis (5 reactions)
- phenylethanol glycoconjugate biosynthesis (2 reactions)
- phenylethyl acetate biosynthesis (1 reactions)
- phenylphenalenone biosynthesis (8 reactions)
- phenylpropanoid biosynthesis (19 reactions)
- phenylpropanoid biosynthesis, initial reactions (3 reactions)
- phenylpropanoids methylation (ice plant) (10 reactions)
- phloridzin biosynthesis (5 reactions)
- phosalacine biosynthesis (28 reactions)
- phosphatidylinositol biosynthesis II (eukaryotes) (2 reactions)
- phosphinothricin tripeptide biosynthesis (29 reactions)
- phytocassanes biosynthesis, shared reactions (12 reactions)
- phytol salvage pathway (12 reactions)
- phytyl diphosphate biosynthesis (3 reactions)
- pinitol biosynthesis I (3 reactions)
- pinitol biosynthesis II (4 reactions)
- pinobanksin biosynthesis (4 reactions)
- pinocembrin C-glucosylation (5 reactions)
- pinosylvin metabolism (3 reactions)
- piperine biosynthesis (2 reactions)
- plant sterol biosynthesis (57 reactions)
- plaunotol biosynthesis (4 reactions)
- plumbagin biosynthesis (3 reactions)
- podophyllotoxin glucosides metabolism (5 reactions)
- polymethylated kaempferol biosynthesis (5 reactions)
- polymethylated myricetin biosynthesis (tomato) (18 reactions)
- polymethylated quercetin biosynthesis (9 reactions)
- polymethylated quercetin glucoside biosynthesis I-quercetin series (Chrysosplenium) (9 reactions)
- polymethylated quercetin glucoside biosynthesis II-quercetagetin series (Chrysosplenium) (16 reactions)
- polymyxin A biosynthesis (1 reactions)
- ponciretin biosynthesis (2 reactions)
- preQ0 biosynthesis (4 reactions)
- proanthocyanidins biosynthesis from flavanols (13 reactions)
- prodigiosin biosynthesis (12 reactions)
- propanethial S-oxide biosynthesis (11 reactions)
- prunasin and amygdalin biosynthesis (10 reactions)
- pseudomonine biosynthesis (9 reactions)
- psilocybin biosynthesis (6 reactions)
- pterostilbene biosynthesis (2 reactions)
- pulcherrimin biosynthesis (3 reactions)
- puromycin biosynthesis (10 reactions)
- putrebactin biosynthesis (5 reactions)
- pyochelin biosynthesis (14 reactions)
- pyocyanin biosynthesis (2 reactions)
- pyoverdine I biosynthesis (9 reactions)
- pyrethrin I biosynthesis (6 reactions)
- pyrrolnitrin biosynthesis (7 reactions)
- quercetin diglycoside biosynthesis (pollen-specific) (2 reactions)
- quercetin gentiotetraside biosynthesis (5 reactions)
- quercetin glucoside biosynthesis (Allium) (12 reactions)
- quercetin glycoside biosynthesis (Arabidopsis) (18 reactions)
- quercetin sulfate biosynthesis (10 reactions)
- quercetin triglucoside biosynthesis (4 reactions)
- quinoxaline-2-carboxylate biosynthesis (10 reactions)
- raspberry ketone biosynthesis (2 reactions)
- rebeccamycin biosynthesis (8 reactions)
- resveratrol biosynthesis (4 reactions)
- rhabduscin biosynthesis (3 reactions)
- rhamnolipid biosynthesis (4 reactions)
- rhizobactin 1021 biosynthesis (9 reactions)
- rhizobitoxine biosynthesis (2 reactions)
- rhizocticin A and B biosynthesis (12 reactions)
- ribostamycin biosynthesis (4 reactions)
- ricinine degradation (1 reactions)
- rifamycin B biosynthesis (19 reactions)
- roquefortine C biosynthesis (5 reactions)
- rosamicin biosynthesis (5 reactions)
- rose anthocyanin biosynthesis I (via cyanidin 5-O-β-D-glucoside) (4 reactions)
- rose anthocyanin biosynthesis II (via cyanidin 3-O-β-D-glucoside) (4 reactions)
- roseoflavin biosynthesis (7 reactions)
- rosmarinic acid biosynthesis I (17 reactions)
- rosmarinic acid biosynthesis II (6 reactions)
- rot-2'-enonate biosynthesis (8 reactions)
- rotenoid biosynthesis I (10 reactions)
- rotenoid biosynthesis II (6 reactions)
- rubber biosynthesis (2 reactions)
- rutin biosynthesis (4 reactions)
- S-adenosyl-L-methionine biosynthesis (1 reactions)
- saframycin A biosynthesis (10 reactions)
- sakuranetin biosynthesis (1 reactions)
- salidroside biosynthesis (5 reactions)
- salinosporamide A biosynthesis (17 reactions)
- salvianin biosynthesis (8 reactions)
- salvigenin biosynthesis (10 reactions)
- sangivamycin biosynthesis (2 reactions)
- sanguinarine and macarpine biosynthesis (26 reactions)
- santalene biosynthesis I (2 reactions)
- santalene biosynthesis II (4 reactions)
- saponin biosynthesis II (15 reactions)
- saponin biosynthesis III (7 reactions)
- saponin biosynthesis IV (13 reactions)
- sarcinaxanthin diglucoside biosynthesis (5 reactions)
- sch210971 and sch210972 biosynthesis (4 reactions)
- scopoletin biosynthesis (3 reactions)
- secologanin and strictosidine biosynthesis (21 reactions)
- selinene biosynthesis (2 reactions)
- senecionine N-oxide biosynthesis (1 reactions)
- sesamin biosynthesis (14 reactions)
- sesaminol glucoside biosynthesis (5 reactions)
- sesquiterpenoid phytoalexins biosynthesis (13 reactions)
- shikonin biosynthesis (6 reactions)
- shinorine biosynthesis (8 reactions)
- shisonin biosynthesis (7 reactions)
- sinapate ester biosynthesis (9 reactions)
- sophoraflavanone G biosynthesis (6 reactions)
- sorbitol biosynthesis II (3 reactions)
- sorgoleone biosynthesis (12 reactions)
- soybean saponin I biosynthesis (13 reactions)
- spermidine hydroxycinnamic acid conjugates biosynthesis (9 reactions)
- spheroidene and spheroidenone biosynthesis (8 reactions)
- spinosyn A biosynthesis (10 reactions)
- spirilloxanthin and 2,2'-diketo-spirilloxanthin biosynthesis (11 reactions)
- staphyloferrin A biosynthesis (3 reactions)
- staphyloferrin B biosynthesis (7 reactions)
- staphylopine biosynthesis (3 reactions)
- staphyloxanthin biosynthesis (11 reactions)
- staurosporine biosynthesis (11 reactions)
- stellatic acid biosynthesis (8 reactions)
- stephacidin A biosynthesis (5 reactions)
- sterigmatocystin biosynthesis (4 reactions)
- steviol biosynthesis (1 reactions)
- steviol glucoside biosynthesis (rebaudioside A biosynthesis) (10 reactions)
- stipitatate biosynthesis (8 reactions)
- streptomycin biosynthesis (25 reactions)
- superpathway of 1D-myo-inositol hexakisphosphate biosynthesis (plants) (8 reactions)
- superpathway of aflatoxin biosynthesis (37 reactions)
- superpathway of Allium flavor precursors (27 reactions)
- superpathway of anthocyanin biosynthesis (from cyanidin and cyanidin 3-O-glucoside) (15 reactions)
- superpathway of anthocyanin biosynthesis (from delphinidin 3-O-glucoside) (16 reactions)
- superpathway of anthocyanin biosynthesis (from pelargonidin 3-O-glucoside) (15 reactions)
- superpathway of avenacin A biosynthesis (13 reactions)
- superpathway of benzoxazinoid glucosides biosynthesis (21 reactions)
- superpathway of betalain biosynthesis (39 reactions)
- superpathway of bitter acids biosynthesis (20 reactions)
- superpathway of butirocin biosynthesis (17 reactions)
- superpathway of candicidin biosynthesis (14 reactions)
- superpathway of carotenoid biosynthesis in plants (43 reactions)
- superpathway of D-myo-inositol (1,4,5)-trisphosphate metabolism (6 reactions)
- superpathway of diterpene resin acids biosynthesis (46 reactions)
- superpathway of ergotamine biosynthesis (16 reactions)
- superpathway of erythromycin biosynthesis (25 reactions)
- superpathway of erythromycin biosynthesis (without sugar biosynthesis) (12 reactions)
- superpathway of flavones and derivatives biosynthesis (66 reactions)
- superpathway of formononetin derivative biosynthesis (24 reactions)
- superpathway of fumitremorgin biosynthesis (11 reactions)
- superpathway of geranylgeranyl diphosphate biosynthesis II (via MEP) (18 reactions)
- superpathway of geranylgeranyldiphosphate biosynthesis I (via mevalonate) (11 reactions)
- superpathway of gibberellin biosynthesis (35 reactions)
- superpathway of gibberellin GA12 biosynthesis (14 reactions)
- superpathway of hydrolyzable tannin biosynthesis (29 reactions)
- superpathway of hyoscyamine and scopolamine biosynthesis (12 reactions)
- superpathway of inositol phosphate compounds (31 reactions)
- superpathway of isoflavonoids (via naringenin) (26 reactions)
- superpathway of linalool biosynthesis (4 reactions)
- superpathway of linamarin and lotaustralin biosynthesis (25 reactions)
- superpathway of lipoxygenase (21 reactions)
- superpathway of megalomicin A biosynthesis (27 reactions)
- superpathway of neomycin biosynthesis (17 reactions)
- superpathway of nicotine biosynthesis (13 reactions)
- superpathway of oleoresin turpentine biosynthesis (15 reactions)
- superpathway of penicillin, cephalosporin and cephamycin biosynthesis (11 reactions)
- superpathway of polymethylated quercetin/quercetagetin glucoside biosynthesis (Chrysosplenium) (25 reactions)
- superpathway of pterocarpan biosynthesis (via daidzein) (19 reactions)
- superpathway of pterocarpan biosynthesis (via formononetin) (27 reactions)
- superpathway of quinolone and alkylquinolone biosynthesis (10 reactions)
- superpathway of rifamycin B biosynthesis (32 reactions)
- superpathway of roquefortine, meleagrin and neoxaline biosynthesis (13 reactions)
- superpathway of rosmarinic acid biosynthesis (23 reactions)
- superpathway of scopolin and esculin biosynthesis (17 reactions)
- superpathway of tetracycline and oxytetracycline biosynthesis (17 reactions)
- superpathway of tetrahydroxyxanthone biosynthesis (10 reactions)
- superpathway of trichothecene biosynthesis (32 reactions)
- synechoxanthin biosynthesis (12 reactions)
- syringetin biosynthesis (6 reactions)
- T-2 toxin biosynthesis (5 reactions)
- t-anethole biosynthesis (2 reactions)
- tabtoxinine-β-lactam biosynthesis (6 reactions)
- taurine biosynthesis I (5 reactions)
- taurine biosynthesis II (4 reactions)
- taxadiene biosynthesis (engineered) (19 reactions)
- taxiphyllin biosynthesis (13 reactions)
- taxol biosynthesis (18 reactions)
- tenellin biosynthesis (4 reactions)
- ternatin C3 biosynthesis (1 reactions)
- ternatin C5 biosynthesis (5 reactions)
- terpentecin biosynthesis (3 reactions)
- terrequinone A biosynthesis (7 reactions)
- tetracenomycin C biosynthesis (10 reactions)
- tetracycline and oxytetracycline biosynthesis (9 reactions)
- tetrahydroxyxanthone biosynthesis (from 3-hydroxybenzoate) (5 reactions)
- tetrahydroxyxanthone biosynthesis (from benzoate) (5 reactions)
- thalianol and derivatives biosynthesis (5 reactions)
- theobromine biosynthesis I (6 reactions)
- theobromine biosynthesis II (via xanthine) (3 reactions)
- thiocoraline biosynthesis (6 reactions)
- toxoflavin biosynthesis (7 reactions)
- toyocamycin biosynthesis (5 reactions)
- trans, trans-farnesyl diphosphate biosynthesis (3 reactions)
- trans-cinnamoyl-CoA biosynthesis (2 reactions)
- trans-lycopene biosynthesis I (6 reactions)
- trans-lycopene biosynthesis II (oxygenic phototrophs and green sulfur bacteria) (18 reactions)
- traumatin and (Z)-3-hexen-1-yl acetate biosynthesis (9 reactions)
- tricetin methylation (2 reactions)
- trichome monoterpenes biosynthesis (7 reactions)
- tricin biosynthesis (6 reactions)
- trigonelline biosynthesis (1 reactions)
- tryptoquialanine biosynthesis (9 reactions)
- tuberculosinol biosynthesis (2 reactions)
- tunicamycin biosynthesis (9 reactions)
- tylosin biosynthesis (9 reactions)
- umbelliferone biosynthesis (3 reactions)
- ursolate biosynthesis (3 reactions)
- valencene and 7-epi-α-selinene biosynthesis (2 reactions)
- validamycin biosynthesis (16 reactions)
- vanchrobactin biosynthesis (8 reactions)
- vanillin biosynthesis I (4 reactions)
- versicolorin B biosynthesis (10 reactions)
- vestitol and sativan biosynthesis (2 reactions)
- vibriobactin biosynthesis (13 reactions)
- vindoline and vinblastine biosynthesis (19 reactions)
- violacein biosynthesis (14 reactions)
- violaxanthin, antheraxanthin and zeaxanthin interconversion (12 reactions)
- violdelphin biosynthesis (5 reactions)
- viridicatin biosynthesis (4 reactions)
- viridicatumtoxin biosynthesis (9 reactions)
- vitexin and derivatives biosynthesis (8 reactions)
- volatile cinnamoic ester biosynthesis (4 reactions)
- volatile esters biosynthesis (during fruit ripening) (7 reactions)
- wighteone and luteone biosynthesis (7 reactions)
- willardiine and isowillardiine biosynthesis (2 reactions)
- wogonin metabolism (3 reactions)
- xanthohumol biosynthesis (6 reactions)
- yatein biosynthesis I (4 reactions)
- yatein biosynthesis II (4 reactions)
- yersiniabactin biosynthesis (3 reactions)
- zealexin biosynthesis (12 reactions)
- zeaxanthin biosynthesis (4 reactions)
- zeaxanthin-β-D-diglucoside biosynthesis (4 reactions)
- zerumbone biosynthesis (4 reactions)
- zwittermicin A biosynthesis (13 reactions)